EC 3.1.3.108: nocturnin (BRENDA)
MetaCyc pathways: NAD phosphorylation and dephosphorylation; NAD salvage pathway III (to nicotinamide riboside); NAD(P)/NADPH interconversion
KEGG pathways: Nicotinate and nicotinamide metabolism

Protein in Mus musculus: Noct (O35710) [Kawai 2010, Godwin 2013, Stubblefield 2018, Douris 2011, Nishikawa 2013, Laothamatas 2020]
Natural substrates and products in Mus musculus: NADP+ + H2O -> NAD+ + phosphate [Laothamatas 2020]; NADPH + H2O -> NADH + phosphate [Laothamatas 2020]
KM in Mus musculus: 0.098 mM for NADPH (22°C, pH not specified in the publication) [Laothamatas 2020]
kcat in Mus musculus: 15.6 s-1 for NADPH (22°C, pH not specified in the publication) [Laothamatas 2020]
Function in Mus musculus: physiological function (the enzyme may play an important role in lineage allocation) [Kawai 2010]; malfunction (Noc knock-out (Noc-/-) mice exhibit no obvious abnormalities in development or reproduction, however, they exhibit striking metabolic phenotypes when fed a High-Fat Diet (HFD). This diet causes wild-type mice to become obese, but the Noc-/- mice remain lean although they do not exhibit increased activity or reduced food intake) [Godwin 2013]; physiological function (PARN, nocturnin and Angel are three of the multiple deadenylases that have been described in eukaryotic cells. While each of these enzymes appears to target poly(A) tails for shortening and influence RNA gene expression levels and quality control, the enzymes differ in terms of enzymatic mechanisms, regulation and biological impact. Nocturnin functions in adipogenesis and lipid metabolism) [Godwin 2013]; malfunction (mice lacking Nocturnin (Noct-/-) display significantly increased amplitudes of mRNA expression of hepatic genes encoding key metabolic enzymes regulating lipid and cholesterol synthesis, both over the daily circadian cycle and in response to fasting and refeeding. Noct-/- mice have increased plasma triglyceride throughout the night and increased amplitude of hepatic cholesterol levels. Posttranscriptional control by Nocturnin regulates the amplitude of these critical metabolic pathways, and loss of this activity results in increased metabolic flux and reduced obesity. Loss of Noct has a significant effect on epididymal white adipose tissue weight (eWAT), resulting in an overall reduced eWAT as a percentage of total body weight in KO mice) [Stubblefield 2018]; physiological function (function for the circadian deadenylase nocturnin as a regulator of metabolic amplitude across the day/night cycle and in response to nutrient challenge. Posttranscriptional control by Nocturnin regulates the amplitude of lipid and cholesterol synthesis pathways) [Stubblefield 2018]; malfunction (nocturnin (Noc-/- mice) are resistant to diet-induced obesity and hepatic steatosis, yet are not hyperactive or hypophagic) [Douris 2011]; physiological function (nocturnin plays an important role in the trafficking of dietary lipid in the intestinal enterocyes by optimizing efficient absorption of lipids) [Douris 2011]; malfunction knockdown of Nocturnin by injection of Nocturnin antisense expression vector into 1-cell embryos results in the delay of early embryonic development to the early blastocyst stage. Nocturnin-overexpressed embryos by injection of Nocturnin expression vector impair their development from the 1-cell to 2-cell or 4-cell stages [Nishikawa 2013]
Function in Mus musculus: physiological function precise expression of nocturnin is critical to proper development of early mouse embryos. Possible role of the deadenylase at mouse maternal-to-zygotic transition [Nishikawa 2013]; physiological function (the enzyme is a direct regulator of oxidative stress response through its NADPH 2' phosphatase activity. It regulates local intracellular concentrations of NADP(H) in a manner that changes over the course of the day) [Laothamatas 2020]
Expression in Mus musculus: up-regulated (when adipocyte differentiation is complete there is two fold increase in nocturnin protein compared to undifferentiated controls. nocturnin is up-regulated by CLOCK, Bmal1 and Pparg2. Nocturnin is markedly up-regulated with activation of the master transcription factor Pparg in adipocytes and bone marrow stromal cells) [Kawai 2010]; up-regulated (nocturin deadenylase shows rhythmic expression under circadian control. It is rapidly induced in response to serum shock, LPS and other stimuli) [Godwin 2013]; down-regulated (expression depends on the circadian clock and nutrient status) [Stubblefield 2018]; up-regulated (expression depends on the circadian clock and nutrient status) [Stubblefield 2018]; up-regulated (induced by olive oil gavage) [Douris 2011]; the abundance of Nocturnin mRNA level is significantly decreased from the MII to 4-cell stages and slightly increased from the 8-cell to blastocyst stages, whereas the Nocturnin protein level is almost stable in all examined cells including GV and MII oocytes and early embryos (down-regulated) [Nishikawa 2013]; the abundance of Nocturnin mRNA level is significantly decreased from the MII to 4-cell stages and slightly increased from the 8-cell to blastocyst stages, whereas the Nocturnin protein level is almost stable in all examined cells including GV and MII oocytes and early embryos (up-regulated) [Nishikawa 2013]; down-regulated (mitochondrial form of nocturnin possesses high-amplitude circadian rhythmicity with peak expression level during the early dark phase) [Laothamatas 2020]; up-regulated (mitochondrial form of nocturnin possesses high-amplitude circadian rhythmicity with peak expression level during the early dark phase) [Laothamatas 2020]
Localisation in Mus musculus: cytoplasm [Nishikawa 2013]; nucleus [Nishikawa 2013]; cytoplasm (the cytoplasmic form of nocturnin is constitutively expressed and associates externally with membranes of other organelles, including the endoplasmic reticulum, via N-terminal glycine myristoylation) [Laothamatas 2020]; mitochondrion (mitochondrial form of nocturnin possesses high-amplitude circadian rhythmicity with peak expression level during the early dark phase) [Laothamatas 2020]
Source tissue in Mus musculus: adipocyte (highly expressed in differentiating adipocytes. When adipocyte differentiation is complete there is two fold increase in nocturnin protein compared to undifferentiated controls) [Kawai 2010]; bone marrow stromal cell [Kawai 2010]; small intestine [Douris 2011]; embryo [Nishikawa 2013]; oocyte [Nishikawa 2013]; liver [Laothamatas 2020]
Variants in Mus musculus: E193A (catalytically inactive mutant) [Laothamatas 2020]
Names used in Mus musculus: Ccrn4l [Kawai 2010]; NADP(H) phosphatase [Laothamatas 2020]; NADPH 2'-phosphatase [Laothamatas 2020]; Noc [Laothamatas 2020]; NOCT [Laothamatas 2020]

Protein in Carassius auratus: A0A2D1UJM4, A0A2D1UJM7 [Blanco 2018]
Function in Carassius auratus: metabolism (high dependence of its expression on feeding and nutritional status. Differential responses to feeding of the two nocturnins raise the possibility that they might be underlying different physiological mechanisms (e.g., food intake, lipid mobilization, energy homeostasis) in fish) [Blanco 2018]
Expression in Carassius auratus: down-regulated (fasting induces decreases in noc-a transcripts in hypothalamus, intestinal bulb, and liver) [Blanco 2018]; up-regulated (nocturnin-a mRNAs rise sharply after a meal in hypothalamus, intestinal bulb, and liver) [Blanco 2018]
Source tissue in Carassius auratus: cerebellum (high expression) [Blanco 2018]; cerebellum (moderate expression) [Blanco 2018]; diencephalon (high expression) [Blanco 2018]; diencephalon (moderate expression) [Blanco 2018]; gastrointestinal tract (low expression) [Blanco 2018]; gill (low expression) [Blanco 2018]; heart (low expression) [Blanco 2018]; hypophysis (low expression) [Blanco 2018]; hypothalamus (high expression) [Blanco 2018]; hypothalamus (moderate expression) [Blanco 2018]; hypothalamus (almost no changes of noc-b mRNAs are observed after a meal) [Blanco 2018]; hypothalamus (noc-a mRNAs rise sharply after a meal) [Blanco 2018]; intestine (almost no changes of noc-b mRNAs are observed after a meal in intestinal bulb) [Blanco 2018]; intestine (noc-a mRNAs rise sharply after a meal in intestinal bulb) [Blanco 2018]; kidney (low expression) [Blanco 2018]; liver (almost no changes of noc-b mRNAs are observed after a meal) [Blanco 2018]; liver (noc-a shows a considerable higher expression compared with noc-b. noc-a mRNAs rise sharply after a meal) [Blanco 2018]; mRNAs show a similar widespread distribution in central and peripheral tissues, with higher levels detected for noc-a compared with noc-b [Blanco 2018]; muscle (expression is almost undetectable) [Blanco 2018]; optic lobe (high expression) [Blanco 2018]; optic lobe (moderate expression) [Blanco 2018]; pineal gland (minimal expression) [Blanco 2018]; retina (noc-a shows a considerable higher expression compared with noc-b) [Blanco 2018]; spleen (low expression) [Blanco 2018]; telencephalon (moderate expression) [Blanco 2018]; vagal lobe (high expression) [Blanco 2018]; vagal lobe (moderate expression) [Blanco 2018]
Names used in Carassius auratus: noc-a [Blanco 2018]; noc-b [Blanco 2018]; nocturnin-a [Blanco 2018]; nocturnin-b [Blanco 2018]

Protein in Methanocaldococcus jannaschii: suhB (Q57573), MJ0917 (Q58327) (suhB (Q57573): cf. EC 3.1.3.11; MJ0917 (Q58327): cf. EC 2.7.1.23) [Kawai 2008]
Natural substrates and products in Methanocaldococcus jannaschii: NADP+ + H2O -> NAD+ + phosphate (the enzyme regulates the intracellular balance of NAD(H) and NADP(H)) [Kawai 2008]; NADPH + H2O -> NADH + phosphate (the enzyme regulates the intracellular balance of NAD(H) and NADP(H)) [Kawai 2008]
Substrates and products in Methanocaldococcus jannaschii: NADP+ + H2O -> NAD+ + phosphate [Kawai 2008]; NADPH + H2O -> NADH + phosphate [Kawai 2008]
KM in Methanocaldococcus jannaschii: 0.18 mM for NADP+ (pH and temperature not specified in the publication) [Kawai 2008]; 0.3 mM for NADPH (pH and temperature not specified in the publication) [Kawai 2008]; 0.54 mM for NADP+ (pH and temperature not specified in the publication) [Kawai 2008]; 0.77 mM for NADPH (pH and temperature not specified in the publication) [Kawai 2008]
kcat in Methanocaldococcus jannaschii: 5 s-1 for NADP+ (pH and temperature not specified in the publication) [Kawai 2008]; 6.9 s-1 for NADPH (pH and temperature not specified in the publication) [Kawai 2008]; 212 s-1 for NADP+ (pH and temperature not specified in the publication) [Kawai 2008]; 236 s-1 for NADPH (pH and temperature not specified in the publication) [Kawai 2008]
kcat/KM in Methanocaldococcus jannaschii: 8.9 mM-1 s-1 for NADPH (pH and temperature not specified in the publication) [Kawai 2008]; 9.2 mM-1 s-1 for NADP+ (pH and temperature not specified in the publication) [Kawai 2008]; 56.8 mM-1 s-1 for NADP+ (pH and temperature not specified in the publication) [Kawai 2008]; 63.1 mM-1 s-1 for NADPH (pH and temperature not specified in the publication) [Kawai 2008]
Function in Methanocaldococcus jannaschii: physiological function (the enzyme regulates the intracellular balance of NAD(H) and NADP(H)) [Kawai 2008]
Names used in Methanocaldococcus jannaschii: MJ0109 [Kawai 2008]; MJ0917 [Kawai 2008]; NADP phosphatase [Kawai 2008]; NADPase [Kawai 2008]; NADPHase [Kawai 2008]

Protein in Archaeoglobus fulgidus: suhB (O30298) (cf. EC 3.1.3.11, EC 3.1.3.25) [Kawai 2008]
Natural substrates and products in Archaeoglobus fulgidus: NADP+ + H2O -> NAD+ + phosphate (the enzyme regulates the intracellular balance of NAD(H) and NADP(H)) [Kawai 2008]; NADPH + H2O -> NADH + phosphate (the enzyme regulates the intracellular balance of NAD(H) and NADP(H)) [Kawai 2008]
Substrates and products in Archaeoglobus fulgidus: NADP+ + H2O -> NAD+ + phosphate [Kawai 2008]; NADPH + H2O -> NADH + phosphate [Kawai 2008]
KM in Archaeoglobus fulgidus: 0.14 mM for NADP+ (pH and temperature not specified in the publication) [Kawai 2008]; 0.36 mM for NADPH (pH and temperature not specified in the publication) [Kawai 2008]
kcat in Archaeoglobus fulgidus: 26.3 s-1 for NADP+ (pH and temperature not specified in the publication) [Kawai 2008]; 40.3 s-1 for NADPH (pH and temperature not specified in the publication) [Kawai 2008]
kcat/KM in Archaeoglobus fulgidus: 113 mM-1 s-1 for NADPH (pH and temperature not specified in the publication) [Kawai 2008]; 188 mM-1 s-1 for NADP+ (pH and temperature not specified in the publication) [Kawai 2008]
Function in Archaeoglobus fulgidus: physiological function (the enzyme regulates the intracellular balance of NAD(H) and NADP(H)) [Kawai 2008]
Names used in Archaeoglobus fulgidus: AF2372 [Kawai 2008]; NADP phosphatase [Kawai 2008]; NADPase [Kawai 2008]; NADPHase [Kawai 2008]

Protein in Homo sapiens: NOCT (Q9UK39) [Estrella 2019, Estrella 2018]
Substrates and products in Homo sapiens: NADP+ + H2O -> NAD+ + phosphate [Estrella 2019]; NADPH + H2O -> NADH + phosphate [Estrella 2019]; the enzyme does not cleave polyA RNA [Estrella 2018]
Inhibitors (-) in Homo sapiens: Ca2+ (NOCT is inactive in the presence of Zn2+ and Ca2+ presumably due imperfect transition state formed due to a slight size mismatch of these ions) [Estrella 2019]; Zn2+ (NOCT is inactive in the presence of Zn2+ and Ca2+ presumably due imperfect transition state formed due to a slight size mismatch of these ions) [Estrella 2019]
Function in Homo sapiens: physiological function (rhythmically expressed protein that regulates metabolism under the control of circadian clock) [Estrella 2019]; physiological function (the enzyme helps the circadian clock to adjust metabolism according to day and night activity) [Estrella 2018]
Localisation in Homo sapiens: mitochondrion [Estrella 2019]
Source tissue in Homo sapiens: A-549 cell [Estrella 2019]; lung epithelial cell [Estrella 2019]
Crystal structure in Homo sapiens: hanging drop vapor diffusion method [Estrella 2019]; hanging drop vapor diffusion method, 2.7 A crystal structure of the catalytic domain [Estrella 2018]
Cloning in Homo sapiens: expression in Escherichia coli BL21 (DE3) [Estrella 2018]
Names used in Homo sapiens: NOCT [Estrella 2019, Estrella 2018]; nocturnin [Estrella 2019]

Protein in Drosophila melanogaster: cu (A8JQX3) [Estrella 2019, Groenke 2009]
Substrates and products in Drosophila melanogaster: NADP+ + H2O -> NAD+ + phosphate [Estrella 2019]; NADPH + H2O -> NADH + phosphate [Estrella 2019]
Function in Drosophila melanogaster: physiological function (rhythmically expressed protein that regulates metabolism under the control of circadian clock) [Estrella 2019]; physiological function (the gene is required at pupal stage for proper wing morphogenesis after eclosion of the fly) [Groenke 2009]
Variants in Drosophila melanogaster: E140A (active site mutant, catalytic activity is blocked) [Estrella 2019]
Names used in Drosophila melanogaster: Curled [Estrella 2019, Groenke 2009]

Protein in Archaeoglobus fulgidus ATCC 49558: suhB (O30298) (cf. EC 3.1.3.11, EC 3.1.3.25) [Kawai 2008]
Natural substrates and products in Archaeoglobus fulgidus ATCC 49558: NADP+ + H2O -> NAD+ + phosphate (the enzyme regulates the intracellular balance of NAD(H) and NADP(H)) [Kawai 2008]; NADPH + H2O -> NADH + phosphate (the enzyme regulates the intracellular balance of NAD(H) and NADP(H)) [Kawai 2008]
Substrates and products in Archaeoglobus fulgidus ATCC 49558: NADP+ + H2O -> NAD+ + phosphate [Kawai 2008]; NADPH + H2O -> NADH + phosphate [Kawai 2008]

Protein in Methanocaldococcus jannaschii ATCC 43067: suhB (Q57573), MJ0917 (Q58327) (suhB (Q57573): cf. EC 3.1.3.11; MJ0917 (Q58327): cf. EC 2.7.1.23) [Kawai 2008]
Natural substrates and products in Methanocaldococcus jannaschii ATCC 43067: NADP+ + H2O -> NAD+ + phosphate (the enzyme regulates the intracellular balance of NAD(H) and NADP(H)) [Kawai 2008]; NADPH + H2O -> NADH + phosphate (the enzyme regulates the intracellular balance of NAD(H) and NADP(H)) [Kawai 2008]
Substrates and products in Methanocaldococcus jannaschii ATCC 43067: NADP+ + H2O -> NAD+ + phosphate [Kawai 2008]; NADPH + H2O -> NADH + phosphate [Kawai 2008]

Protein in Xenopus laevis: noct (P79942) [BRENDA reference 758256]
Expression in Xenopus laevis: down-regulated (nocturnin mRNA levels exhibits a high amplitude circadian rhythm. It is controlled by the retinal circadian clock at the level of transcription) [BRENDA reference 758256]; up-regulated (nocturnin mRNA levels exhibits a high amplitude circadian rhythm. It is controlled by the retinal circadian clock at the level of transcription) [BRENDA reference 758256]
Source tissue in Xenopus laevis: retina [BRENDA reference 758256]

References:
[Kawai 2008] Kawai, S.; Murata, K. Structure and function of NAD kinase and NADP phosphatase key enzymes that regulate the intracellular balance of NAD(H) and NADP(H) (2008), Biosci. Biotechnol. Biochem., 72, 919-930 .
[Estrella 2019] Estrella, M.A.; Du, J.; Chen, L.; Rath, S.; Prangley, E.; Chitrakar, A.; Aoki, T.; Schedl, P.; Rabinowitz, J.; Korennykh, A. The metabolites NADP+ and NADPH are the targets of the circadian protein nocturnin (curled) (2019), Nat. Commun., 10, 2367 .
[Estrella 2018] Estrella, M.A.; Du, J.; Korennykh, A. Crystal structure of human nocturnin catalytic domain (2018), Sci. Rep., 8, 16294 .
[Blanco 2018] Blanco, A.M.; Gomez-Boronat, M.; Madera, D.; Valenciano, A.I.; Alonso-Gomez, A.L.; Delgado, M.J. First evidence of nocturnin in fish two isoforms in goldfish differentially regulated by feeding (2018), Am. J. Physiol. Regul. Integr. Comp. Physiol., 314, R304-R312 .
[Kawai 2010] Kawai, M.; Green, C.B.; Horowitz, M.; Ackert-Bicknell, C.; Lecka-Czernik, B.; Rosen, C.J. Nocturnin a circadian target of Pparg-induced adipogenesis (2010), Ann. N. Y. Acad. Sci., 1192, 131-138 .
[Godwin 2013] Godwin, A.; Kojima, S.; Green, C.; Wilusz, J. Kiss your tail goodbye The role of PARN, Nocturnin, and Angel deadenylases in mRNA biology (2013), Biochim. Biophys. Acta, 1829, 571-579 .
[Stubblefield 2018] Stubblefield, J.J.; Gao, P.; Kilaru, G.; Mukadam, B.; Terrien, J.; Green, C.B. Temporal control of metabolic amplitude by nocturnin (2018), Cell Rep., 22, 1225-1235 .
[Douris 2011] Douris, N.; Kojima, S.; Pan, X.; Lerch-Gaggl, A.F.; Duong, S.Q.; Hussain, M.M.; Green, C.B. Nocturnin regulates circadian trafficking of dietary lipid in intestinal enterocytes (2011), Curr. Biol., 21, 1347-1355 .
[Groenke 2009] Groenke, S.; Bickmeyer, I.; Wunderlich, R.; Jaeckle, H.; Kuehnlein, R.P. Curled encodes the Drosophila homolog of the vertebrate circadian deadenylase Nocturnin (2009), Genetics, 183, 219-232 .
[Nishikawa 2013] Nishikawa, S.; Hatanaka, Y.; Tokoro, M.; Shin, S.W.; Shimizu, N.; Nishihara, T.; Kato, R.; Takemoto, A.; Amano, T.; Anzai, M.; Kishigami, S.; Hosoi, Y.; Matsumoto, K. Functional analysis of nocturnin, a circadian deadenylase, at maternal-to-zygotic transition in mice (2013), J. Reprod. Dev., 59, 258-265 .
[Laothamatas 2020] Laothamatas, I.; Gao, P.; Wickramaratne, A.; Quintanilla, C.G.; Dino, A.; Khan, C.A.; Liou, J.; Green, C.B. Spatiotemporal regulation of NADP(H) phosphatase Nocturnin and its role in oxidative stress response (2020), Proc. Natl. Acad. Sci. USA, 117, 993-999 .
[BRENDA reference 758256] BRENDA reference 758256